Curated chemical-gene interactions, Comparative Toxicogenomics Database
Organism: organism not stated

The compound results in increased expression of protein:
- ATP2A2 (PMID 12439634)

The compound results in decreased activity of protein:
- BBOX1 (PMID 12439634)

Compound: 3-(2,2,2-trimethylhydrazine)propionate (MeSH C050147)
